Biosynthesis of teichuronic acid

Organism: Bacillus subtilis 168
Source: SubtiWiki functional category

Parent categories: Metabolism > Additional metabolic pathways > Biosynthesis of cell wall components

Genes and their functions:
- tuaA/1 (BSU_35609): biosynthesis of teichuronic acid
   product: lipid carrier sugar transferase
   reaction: di-trans,octa-cis-undecaprenyl phosphate + UDP-N-acetyl-α-D-galactosamine => N-acetyl-α-D-galactosaminyl-1-diphospho-di-trans,octa-cis-undecaprenol + UMP (according to UniProt)
- tuaA/2 (BSU_35610): biosynthesis of teichuronic acid
   product: lipid carrier sugar transferase
   reaction: di-trans,octa-cis-undecaprenyl phosphate + UDP-N-acetyl-α-D-galactosamine => N-acetyl-α-D-galactosaminyl-1-diphospho-di-trans,octa-cis-undecaprenol + UMP (according to UniProt)
- tuaB (BSU_35600): biosynthesis of teichuronic acid
   localization: cell membrane (according to UniProt)
   essential: yes
- tuaC (BSU_35590): biosynthesis of teichuronic acid
   product: sugar transferase
- tuaD (BSU_35580): biosynthesis of teichuronic acid
   product: UDP glucose 6-dehydrogenase
   EC: 1.1.1.22
   reaction: H2O + 2 NAD+ + UDP-α-D-glucose => 3 H+ + 2 NADH + UDP-α-D-glucuronate (according to UniProt)
   effectors: ptkA-dependent phosphorylation stimulates TuaD activity [PMID 12970183]
   modification: phosphorylation on a Tyr residue by ptkA [PMID 12970183], dephosphorylated by ptpZ [PMID 15866923]
   localization: cytoplasm (according to Swiss-Prot)
- tuaE (BSU_35570): biosynthesis of teichuronic acid
   localization: cell membrane (according to UniProt)
- tuaF (BSU_35560): biosynthesis of teichuronic acid
   localization: cell membrane (according to UniProt)
- tuaG (BSU_35550): biosynthesis of teichuronic acid
   product: sugar transferase
- tuaH (BSU_35540): biosynthesis of teichuronic acid
   product: sugar transferase
